OPA1
Organism: Homo sapiens

Complexes listed under this subunit:
1. Mgm1p/Ugo1p/Fzo1p complex: OPA1, MFN1, SLC25A19 [Compleat; PMID 15087460]
2. OPA1 x34 [PDB; PDB:8efr, PDB:8ct9, PDB:8ef7, PDB:8eew, PDB:8eft, PDB:8eff, PDB:8efs, PDB:8ct1]